Caption: A simplified scheme of the AM fungal metabolic pathways revealed active in the present study. Labeled substrates provided in different experiments are shown in boxes, products detected are shown in capital letters, and certain metabolic intermediates or pools whose presence is inferred but were not detected are shown in italics. 1, Trehalose synthesis from Glc phosphate and UDP-Glc; 2, trehalose breakdown by trehalase; 3, the PPP (also known as the hexose monophosphate pathway); 4, gluconeogenesis, starting with PEP and involving reversal of glycolysis with several differences; 5, glycolysis (the Embden-Meyerhoff-Parnas pathway); 6, non-photosynthetic one-carbon metabolism, typically involving tetrahydrofolate (THF) and S-adenosyl Met as carriers of the methyl groups; 7, lipolysis: storage lipid (tryacylglycerides) breakdown to glycerol and fatty acids, and subsequent glyoxysomal fatty acid β-oxidation to acetyl CoA; 8, Dark fixation of CO2 by pyruvate carboxylase to oxalocetate (8a) or carbamoyl P synthethase (8d); 9, glyoxylate cycle (or shunt) involving the production of glyoxylate from acetyl-CoA units via part of the TCA cycle; the glyoxylate is condensed with acetyl-CoA (from triacylglyceride degradation) to form triose and CO2; 10, TCA (also known as the Krebs cycle); 11, Arg synthesis by enzymes of the urea cycle including the incorporation of carbon from carbamoyl P.
Paper: Carbon Metabolism in Spores of the Arbuscular Mycorrhizal Fungus Glomus intraradices as Revealed by Nuclear Magnetic Resonance Spectroscopy. Berta Bago, et al. Plant Physiol. 1999 Sep;121(1):263-272. PMC59376, F4
Pathway figure: A simplified scheme of the AM fungal metabolic pathways revealed active in the present study
